N-acetylmuramate degradation in Thermobifida fusca (strain YX)

Class: Amino-sugar metabolism

Member: N-acetylmuramic acid 6-phosphate etherase, gene murQ (Tfu_2324), UniProt Q47U25, EC 4.2.1.126
  N-acetyl-D-muramate 6-phosphate + H2O = N-acetyl-D-glucosamine 6-phosphate + (R)-lactate [RHEA:26410]
  Evidence for the pathway: by sequence model
